# KLHL11 (kelch like family member 11)

Organism: Homo sapiens
Source: UbiBrowser, known E3 ligase substrates

E3 family: BTB_3

Substrates (1):
- CCNB1 (cyclin B1): PMID 22199232
